Relations of Homo sapiens ACSS1 in Comparative Toxicogenomics Database, through Pathway Commons
Gene-to-gene relations here were derived automatically, often by joining two papers through a shared chemical. They need not mean that one gene acts on the other.

ACSS1 has its expression controlled by NOG [PMID 27188386]; TGFB1 [PMID 30165855].
ACSS1 is affected by 17beta-estradiol [PMID 30165855, 31614463]; 2,2',4,4'-Tetrabromodiphenyl ether [PMID 31675489]; 2,2',5,5'-tetrachlorobiphenyl [PMID 36804509]; 2,4,6-tribromophenol [PMID 31675489]; 2,4-dibromophenyl 2,4,6-tribromophenyl ether [PMID 31675489]; 3,3',5,5'-tetrabromobisphenol A [PMID 31675489]; CGP 52608 [PMID 28238834]; Copper [PMID 20971185]; Glucose [PMID 36156098]; MeIQx [PMID 20816883]; N(alpha)-methyl-L-tryptophan [PMID 31054353]; N-Nitrosopyrrolidine [PMID 32234424]; O-methyleugenol [PMID 32234424]; S-(1,2-dichlorovinyl)-L-cysteine [PMID 35811015]; acrylamide [PMID 28959563, 32763439]; aflatoxin B1 [PMID 32234424]; arsenite(3-) [PMID 23974009]; benzo[a]pyrene [PMID 22610609, 27901495, 30157460, 32234424, 33278487]; bisphenol A [PMID 31601247, 31675489]; copper(II) sulfate [PMID 19549813]; decabromodiphenyl ether [PMID 31675489]; dorsomorphin [PMID 27188386]; ethylparaben [PMID 37690743]; fulvestrant [PMID 31601247]; hydrogen peroxide [PMID 20044591].
ACSS1 is affected by lead(0) [PMID 19921347]; leflunomide [PMID 28988120, 29427785]; lipopolysaccharide [PMID 35811015]; menadione [PMID 20044591]; paracetamol [PMID 25704631, 29067470]; sodium acetate trihydrate [PMID 36156098]; sunitinib [PMID 31533062]; tebuconazole [PMID 30458266]; temozolomide [PMID 31758290]; urethane [PMID 28818685]; valproic acid [PMID 21427059, 23179753, 26272509, 27188386].
ACSS1 is in a complex with RORA.